ACTR5 (ARP5 actin-related protein 5 homolog (yeast))
Signalling relations curated in SPIKE. Organism: Homo sapiens.

- Member of: INO80 (complex)